Peroxynitrite
KEGG compound C16845

[Properties]
* Formula: NO3
* Exact mass: 61.9878
* Mol weight: 62.01

[Pathways]
* Sphingolipid signaling pathway (map04071)
* Alzheimer disease (map05010)
* Amyotrophic lateral sclerosis (map05014)
* Pathways of neurodegeneration - multiple diseases (map05022)
* Fluid shear stress and atherosclerosis (map05418)

[Cross-references]
* CAS: 19059-14-4
* PubChem: 96023369
* NIKKAJI: J672.821I
